ICD-11 International Classification of Diseases (part 5 of 21)
KEGG BRITE hierarchy br08411

06 Mental, behavioural or neurodevelopmental disorders:
      6B80.11 Anorexia Nervosa with dangerously low body weight, binge-purge pattern
      6B80.1Z Anorexia Nervosa with dangerously low body weight, unspecified
    6B80.2 Anorexia Nervosa in recovery with normal body weight
    6B80.Y Other specified anorexia Nervosa
    6B80.Z Anorexia Nervosa, unspecified
  6B81 Bulimia Nervosa
  6B82 Binge eating disorder
  6B83 Avoidant-restrictive food intake disorder
  6B84 Pica
  6B85 Rumination-regurgitation disorder
  6B8Y Other specified feeding or eating disorders
  6B8Z Feeding or eating disorders, unspecified
Elimination disorders
  6C00 Enuresis
    6C00.0 Nocturnal enuresis
    6C00.1 Diurnal enuresis
    6C00.2 Nocturnal and diurnal enuresis
    6C00.Z Enuresis, unspecified
  6C01 Encopresis
    6C01.0 Encopresis with constipation or overflow incontinence
    6C01.1 Encopresis without constipation or overflow incontinence
    6C01.Z Encopresis, unspecified
  6C0Z Elimination disorders, unspecified
Disorders of bodily distress or bodily experience
  6C20 Bodily distress disorder
    6C20.0 Mild bodily distress disorder
    6C20.1 Moderate bodily distress disorder
    6C20.2 Severe bodily distress disorder
    6C20.Z Bodily distress disorder, unspecified
  6C21 Body integrity dysphoria
  6C2Y Other specified disorders of bodily distress or bodily experience
  6C2Z Disorders of bodily distress or bodily experience, unspecified
Disorders due to substance use or addictive behaviours
  Disorders due to substance use
    6C40 Disorders due to use of alcohol
      6C40.0 Episode of harmful use of alcohol
      6C40.1 Harmful pattern of use of alcohol
        6C40.10 Harmful pattern of use of alcohol, episodic
        6C40.11 Harmful pattern of use of alcohol, continuous
        6C40.1Z Harmful pattern of use of alcohol, unspecified
      6C40.2 Alcohol dependence
        6C40.20 Alcohol dependence, current use, continuous
        6C40.21 Alcohol dependence, current use, episodic
        6C40.22 Alcohol dependence, early full remission
        6C40.23 Alcohol dependence, sustained partial remission
        6C40.24 Alcohol dependence, sustained full remission
        6C40.2Z Alcohol dependence, unspecified
      6C40.3 Alcohol intoxication
      6C40.4 Alcohol withdrawal
        6C40.40 Alcohol withdrawal, uncomplicated
        6C40.41 Alcohol withdrawal with perceptual disturbances
        6C40.42 Alcohol withdrawal with seizures
        6C40.43 Alcohol withdrawal with perceptual disturbances and seizures
        6C40.4Z Alcohol withdrawal, unspecified
      6C40.5 Alcohol-induced delirium
      6C40.6 Alcohol-induced psychotic disorder
        6C40.60 Alcohol-induced psychotic disorder with hallucinations
        6C40.61 Alcohol-induced psychotic disorder with delusions
        6C40.62 Alcohol-induced psychotic disorder with mixed psychotic symptoms
        6C40.6Z Alcohol-induced psychotic disorder, unspecified
      6C40.7 Certain specified alcohol-induced mental or behavioural disorders
        6C40.70 Alcohol-induced mood disorder
        6C40.71 Alcohol-induced anxiety disorder
      6C40.Y Other specified disorders due to use of alcohol
      6C40.Z Disorders due to use of alcohol, unspecified
    6C41 Disorders due to use of cannabis
      6C41.0 Episode of harmful use of cannabis
      6C41.1 Harmful pattern of use of cannabis
        6C41.10 Harmful pattern of use of cannabis, episodic
        6C41.11 Harmful pattern of use of cannabis, continuous
        6C41.1Z Harmful pattern of use of cannabis, unspecified
      6C41.2 Cannabis dependence
        6C41.20 Cannabis dependence, current use
        6C41.21 Cannabis dependence, early full remission
        6C41.22 Cannabis dependence, sustained partial remission
        6C41.23 Cannabis dependence, sustained full remission
        6C41.2Z Cannabis dependence, unspecified
      6C41.3 Cannabis intoxication
      6C41.4 Cannabis withdrawal
      6C41.5 Cannabis-induced delirium
      6C41.6 Cannabis-induced psychotic disorder
      6C41.7 Certain specified cannabis-induced mental or behavioural disorders
        6C41.70 Cannabis-induced mood disorder
        6C41.71 Cannabis-induced anxiety disorder
      6C41.Y Other specified disorders due to use of cannabis
      6C41.Z Disorders due to use of cannabis, unspecified
    6C42 Disorders due to use of synthetic cannabinoids
      6C42.0 Episode of harmful use of synthetic cannabinoids
      6C42.1 Harmful pattern of use of synthetic cannabinoids
        6C42.10 Harmful pattern of use of synthetic cannabinoids, episodic
        6C42.11 Harmful pattern of use of synthetic cannabinoids, continuous
        6C42.1Y Other specified harmful pattern of use of synthetic cannabinoids
        6C42.1Z Harmful pattern of use of synthetic cannabinoids, unspecified
      6C42.2 Synthetic cannabinoid dependence
        6C42.20 Synthetic cannabinoid dependence, current use
        6C42.21 Synthetic cannabinoid dependence, early full remission
        6C42.22 Synthetic cannabinoid dependence, sustained partial remission
        6C42.23 Synthetic cannabinoid dependence, sustained full remission
        6C42.2Y Other specified synthetic cannabinoid dependence
        6C42.2Z Synthetic cannabinoid dependence, unspecified
      6C42.3 Synthetic cannabinoid intoxication
      6C42.4 Synthetic cannabinoid withdrawal
      6C42.5 Synthetic cannabinoid-induced delirium
      6C42.6 Synthetic cannabinoid-induced psychotic disorder
      6C42.7 Certain specified synthetic cannabinoids-induced mental or behavioural disorders
        6C42.70 Synthetic cannabinoid-induced mood disorder
        6C42.71 Synthetic cannabinoid-induced anxiety disorder
      6C42.Y Other specified disorders due to use of synthetic cannabinoids
      6C42.Z Disorders due to use of synthetic cannabinoids, unspecified
    6C43 Disorders due to use of opioids
      6C43.0 Episode of harmful use of opioids
      6C43.1 Harmful pattern of use of opioids
        6C43.10 Harmful pattern of use of opioids, episodic
        6C43.11 Harmful pattern of use of opioids, continuous
        6C43.1Z Harmful pattern of use of opioids, unspecified
      6C43.2 Opioid dependence
        6C43.20 Opioid dependence, current use
        6C43.21 Opioid dependence, early full remission
        6C43.22 Opioid dependence, sustained partial remission
        6C43.23 Opioid dependence, sustained full remission
        6C43.2Z Opioid dependence, unspecified
      6C43.3 Opioid intoxication
      6C43.4 Opioid withdrawal
      6C43.5 Opioid-induced delirium
      6C43.6 Opioid-induced psychotic disorder
      6C43.7 Certain specified opioid-induced mental or behavioural disorders
        6C43.70 Opioid-induced mood disorder
        6C43.71 Opioid-induced anxiety disorder
      6C43.Y Other specified disorders due to use of opioids
      6C43.Z Disorders due to use of opioids, unspecified
    6C44 Disorders due to use of sedatives, hypnotics or anxiolytics
      6C44.0 Episode of harmful use of sedatives, hypnotics or anxiolytics
      6C44.1 Harmful pattern of use of sedatives, hypnotics or anxiolytics
        6C44.10 Harmful pattern of use of sedatives, hypnotics or anxiolytics, episodic
        6C44.11 Harmful pattern of use of sedatives, hypnotics or anxiolytics, continuous
        6C44.1Z Harmful pattern of use of sedatives, hypnotics or anxiolytics, unspecified
      6C44.2 Sedative, hypnotic or anxiolytic dependence
        6C44.20 Sedative, hypnotic or anxiolytic dependence, current use
        6C44.21 Sedative, hypnotic or anxiolytic dependence, early full remission
        6C44.22 Sedative, hypnotic or anxiolytic dependence, sustained partial remission
        6C44.23 Sedative, hypnotic or anxiolytic dependence, sustained full remission
        6C44.2Z Sedative, hypnotic or anxiolytic dependence, unspecified
      6C44.3 Sedative, hypnotic or anxiolytic intoxication
      6C44.4 Sedative, hypnotic or anxiolytic withdrawal
        6C44.40 Sedative, hypnotic or anxiolytic withdrawal, uncomplicated
        6C44.41 Sedative, hypnotic or anxiolytic withdrawal, with perceptual disturbances
        6C44.42 Sedative, hypnotic or anxiolytic withdrawal, with seizures
        6C44.43 Sedative, hypnotic or anxiolytic withdrawal, with perceptual disturbances and seizures
        6C44.4Z Sedative, hypnotic or anxiolytic withdrawal, unspecified
      6C44.5 Sedative, hypnotic or anxiolytic-induced delirium
      6C44.6 Sedative, hypnotic or anxiolytic-induced psychotic disorder
      6C44.7 Certain specified sedatives, hypnotics or anxiolytic-induced mental or behavioural disorders
        6C44.70 Sedative, hypnotic or anxiolytic-induced mood disorder
        6C44.71 Sedative, hypnotic or anxiolytic-induced anxiety disorder
      6C44.Y Other specified disorders due to use of sedatives, hypnotics or anxiolytics
      6C44.Z Disorders due to use of sedatives, hypnotics or anxiolytics, unspecified
    6C45 Disorders due to use of cocaine
      6C45.0 Episode of harmful use of cocaine
      6C45.1 Harmful pattern of use of cocaine
        6C45.10 Harmful pattern of use of cocaine, episodic
        6C45.11 Harmful pattern of use of cocaine, continuous
        6C45.1Z Harmful pattern of use of cocaine, unspecified
      6C45.2 Cocaine dependence
        6C45.20 Cocaine dependence, current use
        6C45.21 Cocaine dependence, early full remission
        6C45.22 Cocaine dependence, sustained partial remission
        6C45.23 Cocaine dependence, sustained full remission
        6C45.2Z Cocaine dependence, unspecified
      6C45.3 Cocaine intoxication
      6C45.4 Cocaine withdrawal
      6C45.5 Cocaine-induced delirium
      6C45.6 Cocaine-induced psychotic disorder
        6C45.60 Cocaine-induced psychotic disorder with hallucinations
        6C45.61 Cocaine-induced psychotic disorder with delusions
        6C45.62 Cocaine-induced psychotic disorder with mixed psychotic symptoms
        6C45.6Z Cocaine-induced psychotic disorder, unspecified
      6C45.7 Certain specified cocaine-induced mental or behavioural disorders
        6C45.70 Cocaine-induced mood disorder
        6C45.71 Cocaine-induced anxiety disorder
        6C45.72 Cocaine-induced obsessive-compulsive or related disorder
        6C45.73 Cocaine-induced impulse control disorder
      6C45.Y Other specified disorders due to use of cocaine
      6C45.Z Disorders due to use of cocaine, unspecified
    6C46 Disorders due to use of stimulants including amphetamines, methamphetamine or methcathinone
      6C46.0 Episode of harmful use of stimulants including amphetamines, methamphetamine or methcathinone
      6C46.1 Harmful pattern of use of stimulants including amphetamines, methamphetamine or methcathinone
        6C46.10 Harmful pattern of use of stimulants including amphetamines, methamphetamine or methcathinone, episodic
        6C46.11 Harmful pattern of use of stimulants including amphetamines, methamphetamine or methcathinone, continuous
        6C46.1Z Harmful pattern of use of stimulants including amphetamines, methamphetamine and methcathinone, unspecified
      6C46.2 Stimulant dependence including amphetamines, methamphetamine or methcathinone
        6C46.20 Stimulant dependence including amphetamines, methamphetamine or methcathinone, current use
        6C46.21 Stimulant dependence including amphetamines, methamphetamine or methcathinone, early full remission
        6C46.22 Stimulant dependence including amphetamines, methamphetamine or methcathinone, sustained partial remission
        6C46.23 Stimulant dependence including amphetamines, methamphetamine or methcathinone, sustained full remission
        6C46.2Z Stimulant dependence including amphetamines, methamphetamine or methcathinone, unspecified
      6C46.3 Stimulant intoxication including amphetamines, methamphetamine or methcathinone
      6C46.4 Stimulant withdrawal including amphetamines, methamphetamine or methcathinone
      6C46.5 Stimulant-induced delirium including amphetamines, methamphetamine or methcathinone
      6C46.6 Stimulant-induced psychotic disorder including amphetamines, methamphetamine or methcathinone
        6C46.60 Stimulant-induced psychotic disorder including amphetamines, methamphetamine or methcathinone with hallucinations
        6C46.61 Stimulant-induced psychotic disorder including amphetamines, methamphetamine or methcathinone with delusions
        6C46.62 Stimulant-induced psychotic disorder including amphetamines but excluding caffeine or cocaine with mixed psychotic symptoms
        6C46.6Z Stimulant-induced psychotic disorder including amphetamines, methamphetamine or methcathinone, unspecified
      6C46.7 Certain specified stimulant-induced mental or behavioural disorders including amphetamines, methamphetamine or methcathinone
        6C46.70 Stimulant-induced mood disorder including amphetamines, methamphetamine or methcathinone
        6C46.71 Stimulant-induced anxiety disorder including amphetamines, methamphetamine or methcathinone
        6C46.72 Stimulant-induced obsessive-compulsive or related disorder including amphetamines, methamphetamine or methcathinone
        6C46.73 Stimulant-induced impulse control disorder including amphetamines, methamphetamine or methcathinone
      6C46.Y Other specified disorders due to use of stimulants including amphetamines, methamphetamine or methcathinone
      6C46.Z Disorders due to use of stimulants including amphetamines, methamphetamine or methcathinone, unspecified
    6C47 Disorders due to use of synthetic cathinones
      6C47.0 Episode of harmful use of synthetic cathinones
      6C47.1 Harmful pattern of use of synthetic cathinones
        6C47.10 Harmful pattern of use of synthetic cathinones, episodic
        6C47.11 Harmful use of synthetic cathinones, continuous
        6C47.1Y Other specified harmful pattern of use of synthetic cathinones
        6C47.1Z Harmful pattern of use of synthetic cathinones, unspecified
      6C47.2 Synthetic cathinone dependence
        6C47.20 Synthetic cathinone dependence, current use
        6C47.21 Synthetic cathinone dependence, early full remission
        6C47.22 Synthetic cathinone dependence, sustained partial remission
        6C47.23 Synthetic cathinone dependence, sustained full remission
        6C47.2Y Other specified synthetic cathinone dependence
        6C47.2Z Synthetic cathinone dependence, unspecified
      6C47.3 Synthetic cathinone intoxication
      6C47.4 Synthetic cathinone withdrawal
      6C47.5 Synthetic cathinone-induced delirium
      6C47.6 Synthetic cathinone-induced psychotic disorder
        6C47.60 Synthetic cathinone-induced psychotic disorder with hallucinations
        6C47.61 Synthetic cathinone-induced psychotic disorder with delusions
        6C47.62 Synthetic cathinone-induced psychotic disorder with mixed psychotic symptoms
        6C47.6Z Synthetic cathinone-induced psychotic disorder, unspecified
      6C47.7 Certain specified synthetic cathinone-induced mental or behavioural disorders
        6C47.70 Synthetic cathinone-induced mood disorder
        6C47.71 Synthetic cathinone-induced anxiety disorder
        6C47.72 Synthetic cathinone-induced obsessive-compulsive or related syndrome
        6C47.73 Synthetic cathinone-induced impulse control disorder
      6C47.Y Other specified disorders due to use of synthetic cathinones
      6C47.Z Disorders due to use of synthetic cathinones, unspecified
    6C48 Disorders due to use of caffeine
      6C48.0 Episode of harmful use of caffeine
      6C48.1 Harmful pattern of use of caffeine
        6C48.10 Harmful pattern of use of caffeine, episodic
        6C48.11 Harmful pattern of use of caffeine, continuous
        6C48.1Z Harmful pattern of use of caffeine, unspecified
      6C48.2 Caffeine intoxication
      6C48.3 Caffeine withdrawal
      6C48.4 Certain specified caffeine-induced mental or behavioural disorders
        6C48.40 Caffeine-induced anxiety disorder
      6C48.Y Other specified disorders due to use of caffeine
      6C48.Z Disorders due to use of caffeine, unspecified
    6C49 Disorders due to use of hallucinogens
      6C49.0 Episode of harmful use of hallucinogens
      6C49.1 Harmful pattern of use of hallucinogens
        6C49.10 Harmful pattern of use of hallucinogens, episodic
        6C49.11 Harmful pattern of use of hallucinogens, continuous
        6C49.1Z Harmful pattern of use of hallucinogens, unspecified
      6C49.2 Hallucinogen dependence
        6C49.20 Hallucinogen dependence, current use
        6C49.21 Hallucinogen dependence, early full remission
        6C49.22 Hallucinogen dependence, sustained partial remission
        6C49.23 Hallucinogen dependence, sustained full remission
        6C49.2Z Hallucinogen dependence, unspecified
      6C49.3 Hallucinogen intoxication
      6C49.4 Hallucinogen-induced delirium
      6C49.5 Hallucinogen-induced psychotic disorder
      6C49.6 Certain specified hallucinogen-induced mental or behavioural disorders
        6C49.60 Hallucinogen-induced mood disorder
        6C49.61 Hallucinogen-induced anxiety disorder
      6C49.Y Other specified disorders due to use of hallucinogens
      6C49.Z Disorders due to use of hallucinogens, unspecified
    6C4A Disorders due to use of nicotine
      6C4A.0 Episode of harmful use of nicotine
      6C4A.1 Harmful pattern of use of nicotine
        6C4A.10 Harmful pattern of use of nicotine, episodic
        6C4A.11 Harmful pattern of use of nicotine, continuous
        6C4A.1Z Harmful pattern of use of nicotine, unspecified
      6C4A.2 Nicotine dependence
        6C4A.20 Nicotine dependence, current use
        6C4A.21 Nicotine dependence, early full remission
        6C4A.22 Nicotine dependence, sustained partial remission
        6C4A.23 Nicotine dependence, sustained full remission
        6C4A.2Z Nicotine dependence, unspecified
      6C4A.3 Nicotine intoxication
      6C4A.4 Nicotine withdrawal
      6C4A.Y Other specified disorders due to use of nicotine
      6C4A.Z Disorders due to use of nicotine, unspecified
    6C4B Disorders due to use of volatile inhalants
      6C4B.0 Episode of harmful use of volatile inhalants
      6C4B.1 Harmful pattern of use of volatile inhalants
        6C4B.10 Harmful pattern of use of volatile inhalants, episodic
        6C4B.11 Harmful pattern of use of volatile inhalants, continuous
        6C4B.1Z Harmful pattern of use of volatile inhalants, unspecified
      6C4B.2 Volatile inhalant dependence
        6C4B.20 Volatile inhalant dependence, current use
        6C4B.21 Volatile inhalant dependence, early full remission
        6C4B.22 Volatile inhalant dependence, sustained partial remission
        6C4B.23 Volatile inhalant dependence, sustained full remission
        6C4B.2Z Volatile inhalant dependence, unspecified
      6C4B.3 Volatile inhalant intoxication
      6C4B.4 Volatile inhalant withdrawal
      6C4B.5 Volatile inhalant-induced delirium
      6C4B.6 Volatile inhalant-induced psychotic disorder
      6C4B.7 Certain specified volatile inhalants-induced mental or behavioural disorders
        6C4B.70 Volatile inhalant-induced mood disorder
        6C4B.71 Volatile inhalant-induced anxiety disorder
      6C4B.Y Other specified disorders due to use of volatile inhalants
      6C4B.Z Disorders due to use of volatile inhalants, unspecified
    6C4C Disorders due to use of methylene-dioxymethamphetamine [MDMA] or related drugs, including methylene-dioxyamphetamine [MDA]
      6C4C.0 Episode of harmful use of MDMA or related drugs, including MDA
      6C4C.1 Harmful pattern of use of MDMA or related drugs, including MDA
        6C4C.10 Harmful use of MDMA or related drugs, including MDA, episodic
        6C4C.11 Harmful use of MDMA or related drugs, including MDA, continuous
        6C4C.1Z Harmful pattern of use of MDMA or related drugs, including MDA, unspecified
      6C4C.2 MDMA or related drug dependence, including MDA
        6C4C.20 MDMA or related drug dependence, including MDA, current use
        6C4C.21 MDMA or related drug dependence, including MDA, early full remission
        6C4C.22 MDMA or related drug dependence, including MDA, sustained partial remission
        6C4C.23 MDMA or related drug dependence, including MDA, sustained full remission
        6C4C.2Z MDMA or related drug dependence, including MDA, unspecified
      6C4C.3 MDMA or related drug intoxication, including MDA
      6C4C.4 MDMA or related drug withdrawal, including MDA
      6C4C.5 MDMA or related drug-induced delirium, including MDA
      6C4C.6 MDMA or related drug-induced psychotic disorder, including MDA
      6C4C.7 Certain specified MDMA or related drug-induced mental or behavioural disorders, including MDA
        6C4C.70 MDMA or related drug-induced mood disorder, including MDA
        6C4C.71 MDMA or related drug-induced anxiety disorder
      6C4C.Y Other specified disorders due to use of methylene-dioxymethamphetamine [MDMA] or related drugs, including methylene-dioxyamphetamine [MDA]
      6C4C.Z Disorders due to use of methylene-dioxymethamphetamine [MDMA] or related drugs, including methylene-dioxyamphetamine [MDA], unspecified
    6C4D Disorders due to use of dissociative drugs including ketamine or phencyclidine (PCP)
      6C4D.0 Episode of harmful use of dissociative drugs including ketamine or PCP
      6C4D.1 Harmful pattern of use of dissociative drugs, including ketamine or PCP
        6C4D.10 Harmful pattern of use of dissociative drugs including ketamine or PCP, episodic
        6C4D.11 Harmful pattern of use of dissociative drugs including ketamine or PCP, continuous
        6C4D.1Z Harmful pattern of use of dissociative drugs, including ketamine or PCP, unspecified
      6C4D.2 Dissociative drug dependence including ketamine or PCP
        6C4D.20 Dissociative drug dependence including Ketamine or PCP, current use
        6C4D.21 Dissociative drug dependence including ketamine or PCP, early full remission
        6C4D.22 Dissociative drug dependence including Ketamine or PCP, sustained partial remission
        6C4D.23 Dissociative drug dependence including Ketamine or PCP, sustained full remission
        6C4D.2Z Dissociative drug dependence including ketamine or PCP, unspecified
      6C4D.3 Dissociative drug intoxication including Ketamine or PCP
      6C4D.4 Dissociative drug-induced delirium including ketamine or PCP
      6C4D.5 Dissociative drug-induced psychotic disorder including ketamine or PCP
      6C4D.6 Certain specified dissociative drug-induced mental or behavioural disorders, including ketamine or phencyclidine (PCP)
        6C4D.60 Dissociative drug-induced mood disorder including ketamine or phencyclidine (PCP)
        6C4D.61 Dissociative drug-induced anxiety disorder including ketamine or PCP
      6C4D.Y Other specified disorders due to use of dissociative drugs including ketamine or phencyclidine (PCP)
      6C4D.Z Disorders due to use of dissociative drugs including ketamine or phencyclidine (PCP), unspecified
    6C4E Disorders due to use of other specified psychoactive substances, including medications
      6C4E.0 Episode of harmful use of other specified psychoactive substance
      6C4E.1 Harmful pattern of use of other specified psychoactive substance
        6C4E.10 Harmful pattern of use of other specified psychoactive substance, episodic
        6C4E.11 Harmful pattern of use of other specified psychoactive substance, continuous
        6C4E.1Z Harmful pattern of use of other specified psychoactive substance, unspecified
      6C4E.2 Other specified psychoactive substance dependence
        6C4E.20 Other specified psychoactive substance dependence, current use
        6C4E.21 Other specified psychoactive substance dependence, early full remission
        6C4E.22 Other specified psychoactive substance dependence, sustained partial remission
        6C4E.23 Other specified psychoactive substance dependence, sustained full remission
        6C4E.2Z Other specified psychoactive substance dependence, unspecified
      6C4E.3 Other specified psychoactive substance intoxication
      6C4E.4 Other specified psychoactive substance withdrawal
        6C4E.40 Other specified psychoactive substance withdrawal, uncomplicated
        6C4E.41 Other specified psychoactive substance withdrawal, with perceptual disturbances
        6C4E.42 Other specified psychoactive substance withdrawal, with seizures
        6C4E.43 Other specified psychoactive substance withdrawal, with perceptual disturbances and seizures
        6C4E.4Z Other specified psychoactive substance withdrawal, unspecified
      6C4E.5 Delirium induced by other specified psychoactive substance including medications
      6C4E.6 Psychotic disorder induced by other specified psychoactive substance
      6C4E.7 Certain other specified psychoactive substance-induced mental or behavioural disorders
        6C4E.70 Mood disorder induced by other specified psychoactive substance
        6C4E.71 Anxiety disorder induced by other specified psychoactive substance
        6C4E.72 Obsessive-compulsive or related disorder induced by other specified psychoactive substance
        6C4E.73 Impulse control disorder induced by other specified psychoactive substance
      6C4E.Y Other specified disorders due to use of other specified psychoactive substances, including medications
      6C4E.Z Disorders due to use of other specified psychoactive substances, including medications, unspecified
    6C4F Disorders due to use of multiple specified psychoactive substances, including medications
      6C4F.0 Episode of harmful use of multiple specified psychoactive substances
      6C4F.1 Harmful pattern of use of multiple specified psychoactive substances
        6C4F.10 Harmful pattern of use of multiple specified psychoactive substances, episodic
        6C4F.11 Harmful pattern of use of multiple specified psychoactive substances, continuous
        6C4F.1Z Harmful pattern of use of multiple specified psychoactive substances, unspecified
      6C4F.2 Multiple specified psychoactive substances dependence
        6C4F.20 Multiple specified psychoactive substances dependence, current use
        6C4F.21 Multiple specified psychoactive substances dependence, early full remission
        6C4F.22 Multiple specified psychoactive substances dependence, sustained partial remission
        6C4F.23 Multiple specified psychoactive substances dependence, sustained full remission
        6C4F.2Z Multiple specified psychoactive substances dependence, unspecified
      6C4F.3 Intoxication due to multiple specified psychoactive substances
      6C4F.4 Multiple specified psychoactive substances withdrawal
        6C4F.40 Multiple specified psychoactive substances withdrawal, uncomplicated
        6C4F.41 Multiple specified psychoactive substances withdrawal, with perceptual disturbances
        6C4F.42 Multiple specified psychoactive substances withdrawal, with seizures
        6C4F.43 Multiple specified psychoactive substances withdrawal, with perceptual disturbances and seizures
        6C4F.4Y Other specified multiple specified psychoactive substances withdrawal
        6C4F.4Z Multiple specified psychoactive substances withdrawal, unspecified
      6C4F.5 Delirium induced by multiple specified psychoactive substances including medications
      6C4F.6 Psychotic disorder induced by multiple specified psychoactive substances
      6C4F.7 Certain multiple specified psychoactive substances-induced mental or behavioural disorders
        6C4F.70 Mood disorder induced by multiple specified psychoactive substances
        6C4F.71 Anxiety disorder induced by multiple specified psychoactive substances
        6C4F.72 Obsessive-compulsive or related disorder induced by multiple specified psychoactive substances
        6C4F.73 Impulse control disorder induced by multiple specified psychoactive substances
      6C4F.Y Other specified disorders due to use of multiple specified psychoactive substances, including medications
      6C4F.Z Disorders due to use of multiple specified psychoactive substances, including medications, unspecified
    6C4G Disorders due to use of unknown or unspecified psychoactive substances
      6C4G.0 Episode of harmful use of unknown or unspecified psychoactive substances
      6C4G.1 Harmful pattern of use of unknown or unspecified psychoactive substance
        6C4G.10 Harmful pattern of use of unknown or unspecified psychoactive substance, episodic
        6C4G.11 Harmful pattern of use of unknown or unspecified psychoactive substance, continuous
        6C4G.1Z Harmful pattern of use of unknown or unspecified psychoactive substance, unspecified
      6C4G.2 Unknown or unspecified psychoactive substance dependence
        6C4G.20 Unknown or unspecified psychoactive substance dependence, current use
        6C4G.21 Unknown or unspecified psychoactive substance dependence, early full remission
        6C4G.22 Unknown or unspecified psychoactive substance dependence, sustained partial remission
        6C4G.23 Unknown or unspecified psychoactive substance dependence, sustained full remission
        6C4G.2Z Unknown or unspecified psychoactive substance dependence, substance and state of remission unspecified
      6C4G.3 Intoxication due to unknown or unspecified psychoactive substance
      6C4G.4 Withdrawal due to unknown or unspecified psychoactive substance
        6C4G.40 Withdrawal due to unknown or unspecified psychoactive substance, uncomplicated
        6C4G.41 Withdrawal due to unknown or unspecified psychoactive substance, with perceptual disturbances
        6C4G.42 Withdrawal due to unknown or unspecified psychoactive substance, with seizures
        6C4G.43 Withdrawal due to unknown or unspecified psychoactive, with perceptual disturbances and seizures
        6C4G.4Z Withdrawal due to unknown or unspecified psychoactive substance, unspecified
      6C4G.5 Delirium induced by unknown or unspecified psychoactive substance
      6C4G.6 Psychotic disorder induced by unknown or unspecified psychoactive substance
      6C4G.7 Certain unknown or unspecified psychoactive substance-induced mental or behavioural disorders
        6C4G.70 Mood disorder induced by unknown or unspecified psychoactive substance
        6C4G.71 Anxiety disorder induced by unknown or unspecified psychoactive substance
        6C4G.72 Obsessive-compulsive or related disorder induced by unknown or unspecified psychoactive substance
        6C4G.73 Impulse control disorder induced by unknown or unspecified psychoactive substance
      6C4G.Y Other specified disorders due to use of unknown or unspecified psychoactive substances
      6C4G.Z Disorders due to use of unknown or unspecified psychoactive substances, unspecified
    6C4H Disorders due to use of non-psychoactive substances
      6C4H.0 Episode of harmful use of non-psychoactive substances
      6C4H.1 Harmful pattern of use of non-psychoactive substances
        6C4H.10 Harmful pattern of use of non-psychoactive substances, episodic
        6C4H.11 Harmful pattern of use of non-psychoactive substances, continuous
        6C4H.1Z Harmful pattern of use of non-psychoactive substances, unspecified
      6C4H.Y Other specified disorders due to use of non-psychoactive substances
      6C4H.Z Disorders due to use of non-psychoactive substances, unspecified
    6C4Y Other specified disorders due to substance use
    6C4Z Disorders due to substance use, unspecified
  Disorders due to addictive behaviours
    6C50 Gambling disorder
      6C50.0 Gambling disorder, predominantly offline
      6C50.1 Gambling disorder, predominantly online
      6C50.Z Gambling disorder, unspecified
    6C51 Gaming disorder
      6C51.0 Gaming disorder, predominantly online
      6C51.1 Gaming disorder, predominantly offline
      6C51.Z Gaming disorder, unspecified
    6C5Y Other specified disorders due to addictive behaviours
    6C5Z Disorders due to addictive behaviours, unspecified
Impulse control disorders
  6C70 Pyromania
  6C71 Kleptomania
  6C72 Compulsive sexual behaviour disorder
  6C73 Intermittent explosive disorder
  6C7Y Other specified impulse control disorders
  6C7Z Impulse control disorders, unspecified
Disruptive behaviour or dissocial disorders
  6C90 Oppositional defiant disorder
    6C90.0 Oppositional defiant disorder with chronic irritability-anger
      6C90.00 Oppositional defiant disorder with chronic irritability-anger with limited prosocial emotions
      6C90.01 Oppositional defiant disorder with chronic irritability-anger with typical prosocial emotions
      6C90.0Z Oppositional defiant disorder with chronic irritability-anger, unspecified
    6C90.1 Oppositional defiant disorder without chronic irritability-anger
      6C90.10 Oppositional defiant disorder without chronic irritability-anger with limited prosocial emotions
      6C90.11 Oppositional defiant disorder without chronic irritability-anger with typical prosocial emotions
      6C90.1Z Oppositional defiant disorder without chronic irritability-anger, unspecified
    6C90.Z Oppositional defiant disorder, unspecified
  6C91 Conduct-dissocial disorder
    6C91.0 Conduct-dissocial disorder, childhood onset
      6C91.00 Conduct-dissocial disorder, childhood onset with limited prosocial emotions
      6C91.01 Conduct-dissocial disorder, childhood onset with typical prosocial emotions
      6C91.0Z Conduct-dissocial disorder, childhood onset, unspecified
    6C91.1 Conduct-dissocial disorder, adolescent onset
      6C91.10 Conduct-dissocial disorder, adolescent onset with limited prosocial emotions
      6C91.11 Conduct-dissocial disorder, adolescent onset with typical prosocial emotions
      6C91.1Y Other specified conduct-dissocial disorder, adolescent onset
    6C91.Z Conduct-dissocial disorder, unspecified
  6C9Y Other specified disruptive behaviour or dissocial disorders
  6C9Z Disruptive behaviour or dissocial disorders, unspecified
Personality disorders and related traits
  6D10 Personality disorder
    6D10.0 Mild personality disorder
    6D10.1 Moderate personality disorder
    6D10.2 Severe personality disorder
    6D10.Z Personality disorder, severity unspecified
  6D11 Prominent personality traits or patterns
    6D11.0 Negative affectivity in personality disorder or personality difficulty
    6D11.1 Detachment in personality disorder or personality difficulty
    6D11.2 Dissociality in personality disorder or personality difficulty
    6D11.3 Disinhibition in personality disorder or personality difficulty
    6D11.4 Anankastia in personality disorder or personality difficulty
    6D11.5 Borderline pattern
Paraphilic disorders
  6D30 Exhibitionistic disorder
  6D31 Voyeuristic disorder
  6D32 Pedophilic disorder
  6D33 Coercive sexual sadism disorder
  6D34 Frotteuristic disorder
  6D35 Other paraphilic disorder involving non-consenting individuals
  6D36 Paraphilic disorder involving solitary behaviour or consenting individuals
  6D3Z Paraphilic disorders, unspecified
Factitious disorders
  6D50 Factitious disorder imposed on self
  6D51 Factitious disorder imposed on another
  6D5Z Factitious disorders, unspecified
Neurocognitive disorders
  6D70 Delirium
    6D70.0 Delirium due to disease classified elsewhere
    6D70.1 Delirium due to psychoactive substances including medications
    6D70.2 Delirium due to multiple etiological factors
    6D70.Y Delirium, other specified cause
    6D70.Z Delirium, unspecified or unknown cause
  6D71 Mild neurocognitive disorder
  6D72 Amnestic disorder
    6D72.0 Amnestic disorder due to diseases classified elsewhere
    6D72.1 Amnestic disorder due to psychoactive substances including medications
      6D72.10 Amnestic disorder due to use of alcohol
      6D72.11 Amnestic disorder due to use of sedatives, hypnotics or anxiolytics
      6D72.12 Amnestic disorder due to other specified psychoactive substance including medications
      6D72.13 Amnestic disorder due to use of volatile inhalants
    6D72.Y Amnestic disorder, other specified cause
    6D72.Z Amnestic disorder, unknown or unspecified cause
  Dementia
    6D80 Dementia due to Alzheimer disease
      6D80.0 Dementia due to Alzheimer disease with early onset
      6D80.1 Dementia due to Alzheimer disease with late onset
      6D80.2 Alzheimer disease dementia, mixed type, with cerebrovascular disease
      6D80.3 Alzheimer disease dementia, mixed type, with other nonvascular aetiologies
      6D80.Z Dementia due to Alzheimer disease, onset unknown or unspecified
    6D81 Dementia due to cerebrovascular disease
    6D82 Dementia due to Lewy body disease
    6D83 Frontotemporal dementia
    6D84 Dementia due to psychoactive substances including medications
      6D84.0 Dementia due to use of alcohol
      6D84.1 Dementia due to use of sedatives, hypnotics or anxiolytics
      6D84.2 Dementia due to use of volatile inhalants
      6D84.Y Dementia due to other specified psychoactive substance
    6D85 Dementia due to diseases classified elsewhere
      6D85.0 Dementia due to Parkinson disease
      6D85.1 Dementia due to Huntington disease
      6D85.2 Dementia due to exposure to heavy metals or other toxins
      6D85.3 Dementia due to human immunodeficiency virus
      6D85.4 Dementia due to multiple sclerosis
      6D85.5 Dementia due to prion disease
      6D85.6 Dementia due to normal pressure hydrocephalus
      6D85.7 Dementia due to injury to the head
      6D85.8 Dementia due to pellagra
      6D85.9 Dementia due to Down syndrome
      6D85.Y Dementia due to other specified diseases classified elsewhere
    6D86 Behavioural or psychological disturbances in dementia
      6D86.0 Psychotic symptoms in dementia
      6D86.1 Mood symptoms in dementia
      6D86.2 Anxiety symptoms in dementia
      6D86.3 Apathy in dementia
      6D86.4 Agitation or aggression in dementia
      6D86.5 Disinhibition in dementia
      6D86.6 Wandering in dementia
      6D86.Y Other specified behavioural or psychological disturbances in dementia
      6D86.Z Behavioural or psychological disturbances in dementia, unspecified
    6D8Y Dementia, other specified cause
    6D8Z Dementia, unknown or unspecified cause
  6E0Y Other specified neurocognitive disorders
  6E0Z Neurocognitive disorders, unspecified
Mental or behavioural disorders associated with pregnancy, childbirth or the puerperium
  6E20 Mental or behavioural disorders associated with pregnancy, childbirth or the puerperium, without psychotic symptoms
  6E21 Mental or behavioural disorders associated with pregnancy, childbirth or the puerperium, with psychotic symptoms
  6E2Z Mental or behavioural disorders associated with pregnancy, childbirth or the puerperium, unspecified
6E40 Psychological or behavioural factors affecting disorders or diseases classified elsewhere
  6E40.0 Mental disorder affecting disorders or diseases classified elsewhere
  6E40.1 Psychological symptoms affecting disorders or diseases classified elsewhere
  6E40.2 Personality traits or coping style affecting disorders or diseases classified elsewhere
  6E40.3 Maladaptive health behaviours affecting disorders or diseases classified elsewhere
  6E40.4 Stress-related physiological response affecting disorders or diseases classified elsewhere
  6E40.Y Other specified psychological or behavioural factors affecting disorders or diseases classified elsewhere
  6E40.Z Psychological or behavioural factors affecting disorders or diseases classified elsewhere, unspecified
Secondary mental or behavioural syndromes associated with disorders or diseases classified elsewhere
  6E60 Secondary neurodevelopmental syndrome
    6E60.0 Secondary speech or language syndrome
    6E60.Y Other specified secondary neurodevelopmental syndrome
    6E60.Z Secondary neurodevelopmental syndrome, unspecified
  6E61 Secondary psychotic syndrome
    6E61.0 Secondary psychotic syndrome, with hallucinations
    6E61.1 Secondary psychotic syndrome, with delusions
    6E61.2 Secondary psychotic syndrome, with hallucinations and delusions
    6E61.3 Secondary psychotic syndrome, with unspecified symptoms
  6E62 Secondary mood syndrome
    6E62.0 Secondary mood syndrome, with depressive symptoms
    6E62.1 Secondary mood syndrome, with manic symptoms
    6E62.2 Secondary mood syndrome, with mixed symptoms
    6E62.3 Secondary mood syndrome, with unspecified symptoms
  6E63 Secondary anxiety syndrome
  6E64 Secondary obsessive-compulsive or related syndrome
  6E65 Secondary dissociative syndrome
  6E66 Secondary impulse control syndrome
  6E67 Secondary neurocognitive syndrome
  6E68 Secondary personality change
  6E69 Secondary catatonia syndrome
  6E6Y Other specified secondary mental or behavioural syndrome
  6E6Z Secondary mental or behavioural syndrome, unspecified
6E8Y Other specified mental, behavioural or neurodevelopmental disorders
6E8Z Mental, behavioural or neurodevelopmental disorders, unspecified

07 Sleep-wake disorders:
Insomnia disorders
  7A00 Chronic insomnia
  7A01 Short-term insomnia
  7A0Z Insomnia disorders, unspecified
Hypersomnolence disorders
  7A20 Narcolepsy
    7A20.0 Narcolepsy, Type 1
    7A20.1 Narcolepsy, Type 2
    7A20.Z Narcolepsy, unspecified
  7A21 Idiopathic hypersomnia
  7A22 Kleine-Levin syndrome
  7A23 Hypersomnia due to a medical condition
  7A24 Hypersomnia due to a medication or substance
  7A25 Hypersomnia associated with a mental disorder
  7A26 Insufficient sleep syndrome
  7A2Y Other specified hypersomnolence disorders
  7A2Z Hypersomnolence disorders, unspecified
Sleep-related breathing disorders
  7A40 Central sleep apnoeas
    7A40.0 Primary central sleep apnoea
    7A40.1 Primary central sleep apnoea of infancy
    7A40.2 Primary central sleep apnoea of prematurity
    7A40.3 Central sleep apnea with Cheyne-Stokes breathing
    7A40.4 Central sleep apnoea due to a medical condition without Cheyne-Stokes breathing
    7A40.5 Central sleep apnoea due to high-altitude periodic breathing
    7A40.6 Central sleep apnoea due to a medication or substance
    7A40.7 Treatment-emergent central sleep apnoea
    7A40.Y Other specified central sleep apnoeas
    7A40.Z Central sleep apnoeas, unspecified
  7A41 Obstructive sleep apnoea
  7A42 Sleep-related hypoventilation or hypoxemia disorders
    7A42.0 Obesity hypoventilation syndrome
    7A42.1 Congenital central alveolar sleep-related hypoventilation
    7A42.2 Non-congenital central hypoventilation with hypothalamic abnormalities
    7A42.3 Idiopathic central alveolar hypoventilation
    7A42.4 Sleep-related hypoventilation due to a medication or substance
    7A42.5 Sleep-related hypoventilation due to medical condition
    7A42.6 Sleep-related hypoxemia due to a medical condition
    7A42.Y Other specified sleep-related hypoventilation or hypoxemia disorders
    7A42.Z Sleep-related hypoventilation or hypoxemia disorders, unspecified
  7A4Y Other specified sleep-related breathing disorders
  7A4Z Sleep-related breathing disorders, unspecified
Circadian rhythm sleep-wake disorders
  7A60 Delayed sleep-wake phase disorder
  7A61 Advanced sleep-wake phase disorder
  7A62 Irregular sleep-wake rhythm disorder
  7A63 Non-24 hour sleep-wake rhythm disorder
  7A64 Circadian rhythm sleep-wake disorder, shift work type
  7A65 Circadian rhythm sleep-wake disorder, jet lag type
  7A6Z Circadian rhythm sleep-wake disorders, unspecified
Sleep-related movement disorders
  7A80 Restless legs syndrome
  7A81 Periodic limb movement disorder
  7A82 Sleep-related leg cramps
  7A83 Sleep-related bruxism
  7A84 Sleep-related rhythmic movement disorder
  7A85 Benign sleep myoclonus of infancy
  7A86 Propriospinal myoclonus at sleep onset
  7A87 Sleep-related movement disorder due to a medical condition
  7A88 Sleep-related movement disorder due to a medication or substance
  7A8Y Other specified sleep-related movement disorders
  7A8Z Sleep-related movement disorders, unspecified
Parasomnia disorders
  7B00 Disorders of arousal from non-REM sleep
    7B00.0 Confusional arousals
    7B00.1 Sleepwalking disorder
    7B00.2 Sleep terrors
    7B00.3 Sleep-related eating disorder
    7B00.Y Other specified disorders of arousal from non-REM sleep
    7B00.Z Disorders of arousal from non-REM sleep, unspecified
  7B01 Parasomnias related to REM sleep
    7B01.0 REM sleep behaviour disorder
    7B01.1 Recurrent isolated sleep paralysis
    7B01.2 Nightmare disorder
    7B01.Y Other specified parasomnias related to REM sleep
    7B01.Z Parasomnias related to REM sleep, unspecified
  7B02 Other parasomnias
    7B02.0 Hypnagogic exploding head syndrome
    7B02.1 Sleep-related hallucinations
    7B02.2 Parasomnia disorder due to a medical condition
    7B02.3 Parasomnia disorder due to a medication or substance
  7B0Y Other specified parasomnia disorders
  7B0Z Parasomnia disorders, unspecified
7B2Y Other specified sleep-wake disorders
7B2Z Sleep-wake disorders, unspecified

08 Diseases of the nervous system:
Movement disorders
  8A00 Parkinsonism
    8A00.0 Parkinson disease
      8A00.00 Sporadic Parkinson disease
      8A00.01 Familial Parkinson disease
      8A00.0Y Other specified Parkinson disease
      8A00.0Z Parkinson disease, unspecified
    8A00.1 Atypical parkinsonism
      8A00.10 Progressive supranuclear palsy
      8A00.1Y Other specified atypical parkinsonism
      8A00.1Z Atypical parkinsonism, unspecified
    8A00.2 Secondary parkinsonism
      8A00.20 Parkinsonism due to heredodegenerative disorders
      8A00.21 Hemiparkinsonism hemiatrophy syndrome
      8A00.22 Infectious or postinfectious parkinsonism
      8A00.23 Vascular parkinsonism
      8A00.24 Drug-induced parkinsonism
      8A00.25 Post traumatic Parkinsonism
      8A00.26 Parkinsonism due to structural lesions
      8A00.2Y Other specified secondary parkinsonism
      8A00.2Z Secondary parkinsonism, unspecified
    8A00.3 Functional parkinsonism
    8A00.Y Other specified parkinsonism
    8A00.Z Parkinsonism, unspecified
  8A01 Choreiform disorders
    8A01.0 Benign hereditary chorea
    8A01.1 Secondary Chorea
      8A01.10 Huntington disease
      8A01.11 Chorea due to Huntington disease-like conditions
      8A01.12 Chorea due to Dentatorubral pallidoluysian atrophy
      8A01.13 Chorea due to Wilson disease
      8A01.14 Chorea due to infectious or para-infectious causes
      8A01.15 Chorea due to systemic lupus erythematosus
      8A01.16 Drug-induced chorea
      8A01.1Y Other specified secondary chorea
      8A01.1Z Secondary chorea, unspecified
    8A01.2 Hemichorea or hemiballismus
      8A01.20 Hemichorea
      8A01.21 Ballism
      8A01.22 Hemiballism
    8A01.Y Other specified choreiform disorders
    8A01.Z Choreiform disorders, unspecified
  8A02 Dystonic disorders
    8A02.0 Primary dystonia
      8A02.00 Benign essential blepharospasm
      8A02.0Y Other specified primary dystonia
      8A02.0Z Primary dystonia, unspecified
    8A02.1 Secondary dystonia
      8A02.10 Drug-induced dystonia
      8A02.11 Dystonia-plus
      8A02.12 Dystonia associated with heredodegenerative disorders
      8A02.1Y Other specified secondary dystonia
      8A02.1Z Secondary dystonia, unspecified
    8A02.2 Paroxysmal dystonia
    8A02.3 Functional dystonia or spasms
    8A02.Y Other specified dystonic disorders
    8A02.Z Dystonic disorders, unspecified
  8A03 Ataxic disorders
    8A03.0 Congenital ataxia
    8A03.1 Hereditary ataxia
      8A03.10 Friedreich ataxia
      8A03.11 Ataxia due to Cerebrotendinous xanthomatosis
      8A03.12 Ataxia due to Refsum disease
      8A03.13 Ataxia due to abetalipoproteinemia
      8A03.14 Hereditary episodic ataxia
      8A03.15 Ataxia due to mitochondrial mutations
      8A03.16 Spinocerebellar ataxia
      8A03.1Y Other specified hereditary ataxia
      8A03.1Z Hereditary ataxia, unspecified
    8A03.2 Non-hereditary degenerative ataxia
      8A03.20 Late onset cerebellar cortical atrophy
      8A03.2Y Other specified non-hereditary degenerative ataxia
      8A03.2Z Non-hereditary degenerative ataxia, unspecified
    8A03.3 Acquired ataxia
      8A03.30 Ataxia due to alcoholic cerebellar degeneration
      8A03.3Y Other specified acquired ataxia
      8A03.3Z Acquired ataxia, unspecified
    8A03.Y Other specified ataxic disorders
    8A03.Z Ataxic disorders, unspecified
  8A04 Disorders associated with tremor
    8A04.0 Enhanced physiological tremor
    8A04.1 Essential tremor or related tremors
    8A04.2 Rest tremor
    8A04.3 Secondary tremor
      8A04.30 Tremor due to metabolic disorders
      8A04.31 Tremor due to chronic or acute substance use
      8A04.32 Tremor due to drug withdrawal
      8A04.33 Tremor due to certain specified central nervous system diseases
      8A04.3Y Other specified secondary tremor
      8A04.3Z Secondary tremor, unspecified
    8A04.4 Functional tremor
    8A04.Y Other specified disorders associated with tremor
    8A04.Z Disorders associated with tremor, unspecified
  8A05 Tic disorders
    8A05.0 Primary tics or tic disorders
      8A05.00 Tourette syndrome
      8A05.01 Chronic motor tic disorder
      8A05.02 Chronic phonic tic disorder
      8A05.03 Transient motor tics
      8A05.0Y Other specified primary tics or tic disorders
      8A05.0Z Primary tics or tic disorders, unspecified
    8A05.1 Secondary tics or tic disorders
      8A05.10 Infectious or postinfectious tics
      8A05.11 Tics associated with developmental disorders
      8A05.1Y Other specified secondary tics or tic disorders
      8A05.1Z Secondary tics or tic disorders, unspecified
    8A05.Y Other specified tic disorders
    8A05.Z Tic disorders, unspecified
  8A06 Myoclonic disorders
    8A06.0 Essential myoclonus
    8A06.1 Segmental myoclonus
    8A06.2 Focal myoclonus
      8A06.20 Palatal myoclonus
      8A06.21 Chronic hiccups
      8A06.2Y Other specified focal myoclonus
      8A06.2Z Focal myoclonus, unspecified
    8A06.Y Other specified myoclonic disorders
    8A06.Z Myoclonic disorders, unspecified
  8A07 Certain specified movement disorder
    8A07.0 Stereotypies
      8A07.00 Primary stereotypy
      8A07.01 Secondary stereotypy
      8A07.0Y Other specified stereotypies
      8A07.0Z Stereotypies, unspecified
    8A07.1 Akathisia
    8A07.2 Excessive startle reflex
  8A0Y Other specified movement disorders
  8A0Z Movement disorders, unspecified
Disorders with neurocognitive impairment as a major feature
  8A20 Alzheimer disease
